Ulk2 (MGI:MGI:1352758)
Organism: Mus musculus
Type: Gene Ontology causal activity model

Annotated activities:
- Ulk2 acts causally upstream of or within negative regulation of collateral sprouting [PMID 17389358]
- Ulk2 acts causally upstream of or within axon extension (occurs in sensory neuron; occurs in dorsal root ganglion) [PMID 17389358]